Organism: Mus musculus

Receptors in cell-cell communication lists:
- Notch1 (Neurogenic locus notch homolog protein 1): listed by Cain 2020, CellChatDB v2, CellTalkDB, Ding 2016, LIANA mouse consensus, NicheNet v1, OmniPath ligrecextra, Skelly 2018; NOTCH signalling; cell-cell contact; stimulation; PMID 22353464, 21147753, 18676613, 10958687, 16921404, 23331499, 16140393, 29910816
- Notch4 (Neurogenic locus notch homolog protein 4): listed by Cain 2020, CellChatDB v2, CellTalkDB, Ding 2016, LIANA mouse consensus, NicheNet v1, OmniPath ligrecextra, Skelly 2018; NOTCH signalling; cell-cell contact; stimulation; PMID 22353464, 16921404, 29910816
- Notch2 (Neurogenic locus notch homolog protein 2): listed by Cain 2020, CellChatDB v2, CellTalkDB, Ding 2016, LIANA mouse consensus, NicheNet v1, OmniPath ligrecextra; NOTCH signalling; cell-cell contact; stimulation; PMID 22353464, 11823422, 16921404, 23331499, 29910816
- Notch3 (Neurogenic locus notch homolog protein 3): listed by Cain 2020, CellChatDB v2, CellTalkDB, LIANA mouse consensus, NicheNet v1, OmniPath ligrecextra, Skelly 2018; NOTCH signalling; cell-cell contact; stimulation; PMID 22353464, 21506125, 16921404, 29910816

Ligand: Dll3
Protein name: Delta-like protein 3